(-)-(R)-19-hydroxytabersonine (cpd38522) in ModelSEED biochemistry

formula C21H25N2O3, charge 1; SMILES COC(=O)C1=C2Nc3ccccc3[C@@]23CC[NH+]2CC=C[C@@]([C@@H](C)O)(C1)[C@H]23; InChIKey XDGRXQNYJMQLPU-VLCNGCBASA-O

ChEBI 144372

Formed in:
- O2 + Tabersonine + reduced [NADPH--hemoprotein reductase] <=> H2O + H+ + (-)-(R)-19-hydroxytabersonine + oxidized [NADPH--hemoprotein reductase] (rxn54976)
Consumed in:
- Acetyl-CoA + (-)-(R)-19-hydroxytabersonine <=> CoA + (-)-(R)-19-O-acetyltabersonine (rxn54983)